Caption: Predicted metabolic pathways. (A) Fatty acid synthesis, (B) glycerolipid synthesis, and (C) hypothetical biosynthesis pathway for 2-butenoic acid ester. These pathways were drawn on the basis of the KEGG pathways map00061 and map00561 and the schematic pathway proposed by Liu et al. []. Pink and light-blue boxes denote compounds and enzymes, respectively. Predicted genes of OM-1 are shown by red letters. Inserted bar graphs showed relative gene expression under the nitrogen-supplemented and nitrogen-depleted conditions. Red and blue bars mean up-regulation under the nitrogen-depleted condition and down-regulation under the nitrogen-supplemented condition, respectively. (For interpretation of the references to colour in this figure legend, the reader is referred to the web version of this article).
Paper: Complete genome sequence of Nitratireductor sp. strain OM-1: A lipid-producing bacterium with potential use in wastewater treatment. Yoshiko Okamura, et al. Biotechnol Rep (Amst). 2019 Dec;24:e00366. PMC6712368, F3
Pathway figure: Predicted metabolic pathways
